Suox (MGI:MGI:2446117)
Organism: Mus musculus
Type: Gene Ontology causal activity model

Other statements:
- Suox (located in mitochondrion (part of brain)) [high throughput direct assay: PMID 14651853]
- Suox (located in mitochondrion (part of heart)) [high throughput direct assay: PMID 14651853]
- Suox (located in mitochondrion (part of liver)) [high throughput direct assay: PMID 14651853]
- Suox (located in mitochondrion (part of metanephros)) [high throughput direct assay: PMID 14651853]
- Suox (located in mitochondrion) [high throughput direct assay: PMID 18614015]